Upstream regulatory analysis of weight-loss–associated genes identified strong C/EBPA activation
Biomarkers of browning of white adipose tissue and their regulation during exercise- and diet-induced weight loss. Asif Nakhuda, et al. Am J Clin Nutr. 2016 Sep;104(3):557-565. PMC4997298, F6

Upstream regulatory analysis of weight-loss–associated genes identified strong C/EBPα activation. With the use of 161 genes that were correlated with weight loss, their respective Pearson correlation coefficients were used in an ingenuity pathway analysis: upstream analysis, which identified potential regulators that either are responsible or mimic the effect of exercise- and diet-induced weight loss (Supplemental Table 4). A strong activation of C/EBPα (z score = 2, P = 6.6 × 10−7) occurred, which led to numerous downstream signalings that ultimately affected adipogenesis. *Significantly regulated by C/EBPα in multiple species. ACACA, acetyl-CoA carboxylase alpha; ACLY, ATP citrate lyase; AGPAT2, 1-acylglycerol-3-phosphate O-acyltransferase 2; AKR1C3, aldo-keto reductase family 1, member C3; APLNR, apelin receptor; CEBPA, CCAAT/enhancer binding protein α C/EBPα, CCAAT/enhancer binding protein α EPHX1, epoxide hydrolase 1; LEP, leptin; NRP1, neuropilin 1; PGD, phosphogluconate; PPL, periplakin; SCD, stearoyl-CoA desaturase; SERPINI1, serpin family I member 1; TUBB2A, tubulin beta 2A class IIa; VCL, vinculin.

Candidate Homo sapiens genes, from OCR of the figure and alias matching: AGPAT2, SERPINI1, SCD, NRP1, EPHX1, PPL, CEBPA, LEP, PGD, VCL, ACACA, APLNR, TUBB2A, ACLY
